Reaction: Glutathiolselenolate + glutathione + NADP(+) = NADPH + Selenodiglutathione
Not balanced or not checked.
Compounds:
- Glutathiolselenolate (MNXM148268; biggM:gslnt)
- glutathione (MNXM490899; chebi:57925), C10H16N3O6S, charge -1, SMILES [NH3+][C@@H](CCC(=O)N[C@@H](CS)C(=O)NCC(=O)[O-])C(=O)[O-]
- NADP(+) (MNXM5; chebi:58349), C21H25N7O17P3, charge -3, SMILES NC(=O)C1=CC=C[N+]([C@@H]2O[C@H](COP(=O)([O-])OP(=O)([O-])OC[C@H]3O[C@@H](N4C=NC5=C4N=CN=C5N)[C@H](OP(=O)([O-])[O-])[C@@H]3O)[C@@H](O)[C@H]2O)=C1
- NADPH (MNXM738702; chebi:57783), C21H26N7O17P3, charge -4, SMILES NC(=O)C1=CN([C@@H]2O[C@H](COP(=O)([O-])OP(=O)([O-])OC[C@H]3O[C@@H](N4C=NC5=C4N=CN=C5N)[C@H](OP(=O)([O-])[O-])[C@@H]3O)[C@@H](O)[C@H]2O)C=CC1
- Selenodiglutathione (MNXM740174; biggM:dgslnt)

The same reaction in each source database:
- BiGG: Glutathiolselenolate + Reduced glutathione + Nicotinamide adenine dinucleotide phosphate = Selenodiglutathione + H+ + Nicotinamide adenine dinucleotide phosphate - reduced

Names: Selenate glutathione reductase II

Source identifiers: BiGG SELGTHR2
MetaNetX MNXR104319
